TOP2A (Homo sapiens): relations recorded in PhosphoSitePlus

TOP2A has its phosphorylation controlled by CDC7 [PMID 7635160, 7961967, 11699638, 15302935, 16565220, 16964243 and 55 more]; CDK1 [PMID 7635160, 11699638, 15302935, 16565220, 16964243, 17081983 and 67 more]; CSNK2A1 [PMID 7635160, 7961967, 10942766, 15302935, 16565220, 16964243 and 56 more]; GSK3B [PMID 7635160, 21254166, 24719451]; MAPK1 [PMID 7635160, 11699638, 15302935, 16565220, 16964243, 17081983 and 67 more]; MAPK3 [PMID 7635160, 11699638, 15302935, 16565220, 16964243, 17081983 and 67 more]; PLK1 [PMID 7499337, 7635160, 7961967, 8939955, 11699638, 16565220 and 39 more]; PLK3 [PMID 7499337, 8939955, 11699638, 17081983, 18062778, 18452278 and 11 more].